Dolichyldiphosphatase (CAX4, YGR036C, UniProt P53223); also called Dolichyl pyrophosphate phosphatase

Organism: Saccharomyces cerevisiae S288C
EC: 3.6.1.43
Location: Endoplasmic reticulum membrane; Multi-pass membrane protein
General function: Involved in catalytic activity
Specific function: Non-essential protein which is required for efficient N- glycosylation. Necessary for maintaining optimal levels of dolichol-linked oligosaccharides. Hydrolyzes dolichyl pyrophosphate at a very high rate and dolichyl monophosphate at a much lower rate. Does not act on phosphatidate

Pathways:
N-Glycan biosynthesis (PW002501); N-Glycan biosynthesis (ec00510)

Metabolites:
water; phosphate; Dolichyl diphosphate; Dolichol-20; dolichyl phosphate

Gene Ontology:
Component: membrane; cell part
Function: catalytic activity

References:
PMID 16273108, PMID 9290212, PMID 9169869, PMID 17322287, PMID 10024662, PMID 11504728, PMID 16847258